Organism: Shigella boydii serotype 4 (strain Sb227)

Member: Cytochrome c-552, gene nrfA (SBO_4101), UniProt Q31TS5, EC 1.7.2.2
  6 Fe(III)-[cytochrome c] + NH4(+) + 2 H2O = 6 Fe(II)-[cytochrome c] + nitrite + 8 H(+) [RHEA:13089]
  Cofactors: Ca(2+), heme c
  Location: Periplasm
  Function: Catalyzes the reduction of nitrite to ammonia, consuming six electrons in the process.
  Evidence for the pathway: by sequence model

Pathway: nitrate reduction (assimilation) (nitrogen metabolism) in Shigella boydii serotype 4 (strain Sb227).
